Reaction: nucleotide-sugar [side 1] = nucleotide-sugar [side 2]
Mass and charge balanced. Transport between compartments.
Compounds:
- nucleotide-sugar (MNXM65040; chebi:25609)

The same reaction in each source database:
- ModelSEED: NUCLEOTIDE-SUGARS [outside] = NUCLEOTIDE-SUGARS [inside]
- ModelSEED: NUCLEOTIDE-SUGARS [inside] = NUCLEOTIDE-SUGARS [outside]

Names: TRANS-RXNBWI-115630.ce; TRANS-RXNBWI-115630.cg

Source identifiers: ModelSEED rxn29889, ModelSEED rxn38759
MetaNetX MNXR179071
